MNXR204583: reaction in the MetaNetX namespace

Reaction: diphosphate + CO2 + a 2-demethylmenaquinone = octaprenyl diphosphate + 1,4-dihydroxy-2-naphthoate
Not balanced or not checked.
Compounds:
- diphosphate (MNXM11; chebi:33019), HO7P2, charge -3, SMILES [H]OP(=O)([O-])OP(=O)([O-])[O-]
- CO2 (MNXM13; chebi:16526), CO2, charge 0, SMILES O=C=O
- a 2-demethylmenaquinone (MNXM739528; chebi:28192), C15H14O2, charge 0, SMILES CC(C)=CCC1=CC(=O)C2=CC=CC=C2C1=O
- octaprenyl diphosphate (MNXM1372304; chebi:53045), C40H68O7P2, charge 0, SMILES CC(C)=CCCC(C)=CCCC(C)=CCCC(C)=CCCC(C)=CCCC(C)=CCCC(C)=CCCC(C)=CCOP(=O)(O)OP(=O)(O)O
- 1,4-dihydroxy-2-naphthoate (MNXM552; chebi:11173), C11H7O4, charge -1, SMILES O=C([O-])C1=C(O)C2=C(C=CC=C2)C(O)=C1

The same reaction in each source database:
- VMH DHNAOT: all-trans-Octaprenyl diphosphate + 1,4-Dihydroxy-2-naphthoate => h + Carbon dioxide + 2-Demethylmenaquinone 8 + Diphosphate
